MIR3622A (Homo sapiens): relations recorded in Comparative Toxicogenomics Database

MIR3622A is affected by sodium fluoride [PMID 26339601].